Pathway figure: cIAP1/2 regulation of TWEAK-induced non-canonical NFKB pathway activation
Paper: Role of the TWEAK-Fn14-cIAP1-NF-κB Signaling Axis in the Regulation of Myogenesis and Muscle Homeostasis. Emeka K. Enwere, et al. Front Immunol. 2014;5:34. PMC3913901, F3
Text mining of the figure suggests these Homo sapiens genes: TRAF2, TRAF3, RELB
Text mining of the figure suggests these Mus musculus genes: Traf2, Traf3, Relb

Caption: cIAP1/2 regulation of TWEAK-induced non-canonical NF-κB pathway activation. (A) Contrary to the canonical NF-κB pathway for which cIAP1/2 are positive regulators, these two E3 ubiquitin ligases act, via the bridging molecules TRAF2 and TRAF3, as negative regulators of the non-canonical NF-κB by continuously degrading the NF-κB-inducing kinase, NIK. This occurs through the attachment of K48-linked polyubiquitin chains and the targeting of NIK to the proteasome, under basal or non-stimulated conditions. One mechanism (process 1°) to reverse this inhibitory effect is through A20 mediated disruption of the cIAP-TRAF complex, which would presumably lead to ligand-independent activation of the non-canonical NF-κB pathway. (B) In most instances, upon stimulation of a TNF receptor superfamily member by its ligand, the cIAPs and TRAFs are recruited away from the cytosolic reactions and sequestered at the plasma membrane (process 2°). This allows for the stabilization of NIK, the formation of IKKα homodimers, and ultimately the partial processing of p100 into p52. RelB and p52 then dimerize to form an active, functional NF-κB transcription factor complex. Several models of receptor-mediated non-canonical NF-κB activation have been proposed, which include the cIAPs inducing K48-linked ubiquitination of themselves and the TRAFs, resulting in their proteasomal degradation (process 3°). Alternatively, the receptor-mediated endocytosis of the TWEAK-Fn14 complex results in lysosomal degradation of the cIAPs and TRAFs (process 4°). This loss of cIAP and TRAF adaptors may impact other pathways, such as CD40L signaling through CD40, that also require these adaptors.
